Ifi47 (MGI:MGI:99448)
GO-CAM causal activity model. Organism: Mus musculus.

Annotated activities:
- Ifi47 acts causally upstream of or within defense response [mutant phenotype: PMID 11457893]
Other statements:
- Ifi47 (located in endoplasmic reticulum) [author statement supported by traceable reference: PMID 11457893]